Caption: Proposed tryptophan and phenylalanine degradation pathways in B. cenocepacia. A Chorismate is converted to anthranilate by anthranilate synthase (TrpE), then processed via TrpD/TrpF/TrpC to form indole-3-glycerol phosphate. The tryptophan synthase α-subunit (TrpA) cleaves indole-3-glycerol phosphate to indole, which is channelled to the β-subunit (TrpB) to produce tryptophan. Tryptophan is initially oxidized by tryptophan 2,3-dioxygenase (KynA) to form N-formyl-kynurenine. This intermediate is then hydrolysed by formamidase (KynB) to yield kynurenine, which serves as a central metabolite for downstream reactions leading to the formation of 3-hydroxykynurenine, anthranilic acid, or quinolinic acid, precursors in NAD⁺ biosynthesis. Adapted from [54, 55]. B The phenylacetic acid (PAA) degradation pathway in B. cenocepacia proposed in [32]. Phenylalanine undergoes conversion to phenylacetic acid (PAA), which is subsequently ligated to phenylacetyl-CoA (PAA-CoA) by the enzyme PaaK. The resulting PAA-CoA is then oxidized by the multicomponent monooxygenase complex PaaABCDE, allowing the metabolites to enter the tricarboxylic acid (TCA) cycle for further breakdown, facilitated by PaaGZJFH
Paper: Adaptation of Burkholderia cenocepacia to low oxygen drives changes consistent with adaptation to chronic infection. Ciarán J. Carey, et al. BMC Microbiol. 2026;26(NA). PMC12973609, F8
Pathway figure: Proposed tryptophan and phenylalanine degradation pathways in B
